mannosylfructose biosynthesis

Source: MetaCyc pathway diagram

Processes:
1. F6P + GDP-α-D-mannose => GDP + mannosylfructose-phosphate + H+
   catalysed by: mannosylfructose-phosphate synthase (needs or is activated by Mg2+)
2. mannosylfructose-phosphate + H2O => phosphate + mannosylfructose
   catalysed by: mannosylfructose-phosphate phosphatase (needs or is activated by Mg2+)

Identifier: PWY-6116
